Deoxyribose-phosphate aldolase (gene (REFSEQ) DEOXYRIBOSE-PHOSPHATE ALDOLASE, UniProt P0CH94, HMDBP12279); also called DERA, 2-deoxy-D-ribose 5-phosphate aldolase, Phosphodeoxyriboaldolase, Deoxyriboaldolase

Organism: Coccidioides immitis RS
EC: 4.1.2.4
Specific function: Catalyzes a reversible aldol reaction between acetaldehyde and D-glyceraldehyde 3-phosphate to generate 2-deoxy-D-ribose 5-phosphate.
Domains: DeoC (PF01791)

Pathways:
2-deoxy-D-ribose 1-phosphate degradation; pentose phosphate pathway

Associated metabolites:
2-Deoxy-D-ribose

Gene Ontology:
Biological process: deoxyribonucleotide catabolic process; deoxyribose phosphate catabolic process
Cellular component: cytoplasm
Molecular function: deoxyribose-phosphate aldolase activity

References:
PMID 19717792, PMID 20516208